Pathway: glycine biosynthesis
Organism: Solibacter usitatus (strain Ellin6076)

Class: Amino-acid biosynthesis

Sub-pathway: glycine from L-serine
Step 1 of 1: Serine hydroxymethyltransferase, gene glyA (Acid_7017), UniProt Q01QZ0, EC 2.1.2.1
  (6R)-5,10-methylene-5,6,7,8-tetrahydrofolate + glycine + H2O = (6S)-5,6,7,8-tetrahydrofolate + L-serine [RHEA:15481]
  Cofactors: pyridoxal 5'-phosphate
  Location: Cytoplasm
  Evidence for the pathway: by sequence model
